(3aS,4S,5R,7aS)-5-hydroxy-7a-methyl-1-oxo-octahydro-1H-indene-4-carboxyl-CoA + NAD(+) = (5R,7aS)-5-hydroxy-7a-methyl-1-oxo-2,3,5,6,7,7a-hexahydro-1H-indene-carboxyl-CoA + NADH + H(+)
Rhea reaction RHEA:66352

Left side:
- (3aS,4S,5R,7aS)-5-hydroxy-7a-methyl-1-oxo-octahydro-1H-indene-4-carboxyl-CoA [(3aS,4S,5R,7aS)-5-hydroxy-7a-methyl-1-oxo-octahydro-1H-indene-4-carboxyl-CoA(4−)]: CHEBI:167058; formula C32H46N7O19P3S, charge -4; SMILES CC(C)(COP(=O)([O-])OP(=O)([O-])OC[C@H]1O[C@@H](n2cnc3c(N)ncnc32)[C@H](O)[C@@H]1OP(=O)([O-])[O-])[C@@H](O)C(=O)NCCC(=O)NCCSC(=O)[C@@H]1[C@H](O)CC[C@]2(C)C(=O)CC[C@@H]12
- NAD(+) [NAD(1−)]: CHEBI:57540; formula C21H26N7O14P2, charge -1; SMILES NC(=O)c1ccc[n+]([C@@H]2O[C@H](COP(=O)([O-])OP(=O)([O-])OC[C@H]3O[C@@H](n4cnc5c(N)ncnc54)[C@H](O)[C@@H]3O)[C@@H](O)[C@H]2O)c1
Right side:
- (5R,7aS)-5-hydroxy-7a-methyl-1-oxo-2,3,5,6,7,7a-hexahydro-1H-indene-carboxyl-CoA [(5R,7aS)-5-hydroxy-7a-methyl-1-oxo-2,3,5,6,7,7a-hexahydro-1H-indene-carboxyl-CoA(4−)]: CHEBI:167096; formula C32H44N7O19P3S, charge -4; SMILES CC(C)(COP(=O)([O-])OP(=O)([O-])OC[C@H]1O[C@@H](n2cnc3c(N)ncnc32)[C@H](O)[C@@H]1OP(=O)([O-])[O-])[C@@H](O)C(=O)NCCC(=O)NCCSC(=O)C1=C2CCC(=O)[C@@]2(C)CC[C@H]1O
- NADH [NADH(2−)]: CHEBI:57945; formula C21H27N7O14P2, charge -2; SMILES NC(=O)C1=CN([C@@H]2O[C@H](COP(=O)([O-])OP(=O)([O-])OC[C@H]3O[C@@H](n4cnc5c(N)ncnc54)[C@H](O)[C@@H]3O)[C@@H](O)[C@H]2O)C=CC1
- H(+) [hydron]: CHEBI:15378; formula H, charge 1; SMILES [H+]
Reaction SMILES (left to right): [H][C@@]12CCC(=O)[C@@]1(C)CC[C@@H](O)[C@@]2([H])C(=O)SCCNC(=O)CCNC(=O)[C@H](O)C(C)(C)COP(=O)([O-])OP(=O)([O-])OC[C@H]1O[C@@H](N2C=NC3=C2N=CN=C3N)[C@H](O)[C@@H]1OP(=O)([O-])[O-].NC(=O)C1=CC=C[N+]([C@@H]2O[C@H](COP(=O)([O-])OP(=O)([O-])OC[C@H]3O[C@@H](N4C=NC5=C4N=CN=C5N)[C@H](O)[C@@H]3O)[C@@H](O)[C@H]2O)=C1>>CC(C)(COP(=O)([O-])OP(=O)([O-])OC[C@H]1O[C@@H](N2C=NC3=C2N=CN=C3N)[C@H](O)[C@@H]1OP(=O)([O-])[O-])[C@@H](O)C(=O)NCCC(=O)NCCSC(=O)/C1=C2\CCC(=O)[C@@]2(C)CC[C@H]1O.NC(=O)C1=CN([C@@H]2O[C@H](COP(=O)([O-])OP(=O)([O-])OC[C@H]3O[C@@H](N4C=NC5=C4N=CN=C5N)[C@H](O)[C@@H]3O)[C@@H](O)[C@H]2O)C=CC1.[H+]
Status: approved, chemically balanced.
Cross-references: MetaCyc RXN-19796

Enzymes curated in Swiss-Prot (2 proteins, 2 organisms):
- Mycobacterium tuberculosis (strain ATCC 25618 / H37Rv): ipdC, (3aS,4S,5R,7aS)-5-hydroxy-7a-methyl-1-oxo-octahydro-1H-indene-4-carboxyl-CoA dehydrogenase (P71847; physiological direction left-to-right; curator inference; PMID:28377529)
- Rhodococcus jostii (strain RHA1): ipdC, (3aS,4S,5R,7aS)-5-hydroxy-7a-methyl-1-oxo-octahydro-1H-indene-4-carboxyl-CoA dehydrogenase (Q0S7Q1; physiological direction left-to-right; by similarity)

Literature: PMID:28377529
